A compound

Properties
- Formula: C16H14O5
- Exact mass: 286.0841
- Mol weight: 286.28

Classification
- Phytochemical compounds > Shikimate / acetate-malonate pathway derived compounds > Stilbenoids > Miscellaneous stilbenoids

This compound is Phyllodulcin.
KEGG compound C10274

Cross-references
- CAS: 21499-23-0
- PubChem: 12460
- KNApSAcK: C00002894
- NIKKAJI: J16.341D
